Functional roles, each with the reactions it catalyses.

Iron(III) dicitrate transport system permease protein fecD (TC 3.A.1.14.1)
  rxn05189: H2O [inside] + ATP [inside] + Fe(III)dicitrate [outside] => ADP [inside] + Phosphate [inside] + H+ [inside] + Fe(III)dicitrate [inside]
  rxn05557: H2O [inside] + ATP [inside] + 2 Citrate [outside] + Fe+3 [outside] <=> ADP [inside] + Phosphate [inside] + H+ [inside] + 2 Citrate [inside] + Fe+3 [inside]
Iron(III) dicitrate transport system, periplasmic iron-binding protein FecB (TC 3.A.1.14.1)
  rxn05189: H2O [inside] + ATP [inside] + Fe(III)dicitrate [outside] => ADP [inside] + Phosphate [inside] + H+ [inside] + Fe(III)dicitrate [inside]
  rxn05557: H2O [inside] + ATP [inside] + 2 Citrate [outside] + Fe+3 [outside] <=> ADP [inside] + Phosphate [inside] + H+ [inside] + 2 Citrate [inside] + Fe+3 [inside]
Iron(III) dicitrate transport ATP-binding protein FecE (TC 3.A.1.14.1)
  rxn05557: H2O [inside] + ATP [inside] + 2 Citrate [outside] + Fe+3 [outside] <=> ADP [inside] + Phosphate [inside] + H+ [inside] + 2 Citrate [inside] + Fe+3 [inside]

The SEED subsystem above is ABC transporter iron(III) dicitrate (TC 3.A.1.14.1).
Class: Membrane Transport > ABC transporters